Compound: beta-D-GlcNAc-(1->4)-Mur2Ac(oyl-L-Ala-gamma-D-O-P-Glu-L-Lys-D-Ala-D-Ala)-diphospho-ditrans,octacis-undecaprenol
KEGG compound C22083

## Properties
- Formula: C94H157N8O29P3
- Exact mass: 1955.0269
- Mol weight: 1956.21

## Reactions
- ATP + Undecaprenyl-diphospho-N-acetylmuramoyl-(N-acetylglucosamine)-L-alanyl-gamma-D-glutamyl-L-lysyl-D-alanyl-D-alanine <=> ADP + beta-D-GlcNAc-(1->4)-Mur2Ac(oyl-L-Ala-gamma-D-O-P-Glu-L-Lys-D-Ala-D-Ala)-diphospho-ditrans,octacis-undecaprenol (R12330, EC 6.3.5.13)
- beta-D-GlcNAc-(1->4)-Mur2Ac(oyl-L-Ala-gamma-D-O-P-Glu-L-Lys-D-Ala-D-Ala)-diphospho-ditrans,octacis-undecaprenol + Ammonia <=> Undecaprenyl-diphospho-N-acetylmuramoyl-(N-acetylglucosamine)-L-alanyl-D-isoglutaminyl-L-lysyl-D-alanyl-D-alanine + Orthophosphate (R12331, EC 6.3.5.13)

## Classification
- Lipids > PR  Prenol lipids > PR03 Polyprenols > PR0303 Bactoprenol diphosphates

## Cross-references
- PubChem: 384585141
